Bendazac Predicted Metabolism Pathway (SMP0174837, PW176519)

Organism: Homo sapiens
Category: Metabolic

Summary
Metabolites of Bendazac are predicted with biotransformer.

Proteins
Cytochrome P450 1A2 (CYP1A2, P05177); Cytochrome P450 3A4 (CYP3A4, P08684)

Compounds and other labels in the diagram
Liver

References
PMID 35536252, PMID 2575218, PMID 3755823, PMID 3462722, PMID 11181494, PMID 3460094, PMID 3267210